# METTL5-TRM112 methyltransferase complex
Organism: Homo sapiens
Complex Portal accession: CPX-2850
Assembly: Heterodimer

S-adenosylmethionine-dependent methyltransferase which catalyzes the N6-methyl-adenine (m6A) modification at position 1832 of 18S rRNA m6A modification thus playing a role in translation and embryonic stem cells pluripotency and differentiation

Properties: TRMT112 binding stabilises its partner methyltransferase while also enhancing substrate binding.

Gene Ontology: RNA N6-methyladenosine methyltransferase complex (GO:0036396); cytoplasm (GO:0005737); nucleus (GO:0005634); rRNA (adenine-N6-)-methyltransferase activity (GO:0008988); rRNA methylation (GO:0031167)

Components:
1. S-adenosyl-L-methionine zwitterion (CHEBI:59789), 1 copy
2. METTL5 (rRNA N(6)-adenosine-methyltransferase METTL5, UniProt Q9NRN9), 1 copy
3. TRMT112 (Multifunctional methyltransferase subunit TRM112-like protein, UniProt Q9UI30), 1 copy

EC: 2.1.1
Rhea reactions: RHEA:62612
PDB structures: 6H2V, 6H2U
Evidence: physical interaction evidence used in manual assertion (ECO:0000353); intact:EBI-30812376
References: PMID 31328227, PMID 33357433